6-carboxyhexanoyl-[ACP] (cpd43327) in ModelSEED biochemistry

Formed in:
- H2O + 6-carboxyhexanoyl-[ACP] methyl ester <=> H+ + Methanol + 6-carboxyhexanoyl-[ACP] (rxn51585)
- 3 O2 + 2 Reduced flavodoxin + a C2-C8-saturated long-chain fatty acyl-[ACP] <=> 3 H2O + 3 H+ + RCHO + 2 Oxidized flavodoxin + 6-carboxyhexanoyl-[ACP] (rxn53371)
- H2O + Oxidized flavodoxin + 7-Oxoheptanoyl-ACPs <=> Reduced flavodoxin + 6-carboxyhexanoyl-[ACP] (rxn53396)
Consumed in:
- L-Alanine + H+ + 6-carboxyhexanoyl-[ACP] <=> CO2 + 8-Amino-7-oxononanoate + ACP (rxn51522)